Model summarizing the role of the HH signalling pathway and its primary transducer, GLI2, during mES cell cardiomyogenesis
BRG1 interacts with GLI2 and binds Mef2c gene in a hedgehog signalling dependent manner during in vitro cardiomyogenesis. Joel Vincent Fair, et al. BMC Dev Biol. 2016;16:27. PMC4970297, F6

A model summarizing the role of the HH signalling pathway and its primary transducer, GLI2, during mES cell cardiomyogenesis. a In this study, GLI2 expression was observed to positively regulate cardiac progenitor-enriched genes in mES cells (highlighted in green). The solid black arrows indicate HH/GLI2’s proposed direct regulation. The hollow green arrow marks the transition that is enhanced by GLI2. b GLI2-regulated enrichment of cardiac progenitor transcripts may be explained in part by the ability of the transcriptional activator form of GLI2 (GLI2A) (light green ellipses, B) - mediated via a functional HH signalling pathway (light blue ellipses) - to enrich BRG1 association at GLI2-specific Mef2c site C. This enrichment site is proximal to known SHF enhancer regions (I,II). Other cofactors (dash-outlined ellipses), including the remaining BAF complex members and other unidentified SHF-related transcription factors (?) may support this GLI2-mediated association. c When KAAD-cyclopamine inhibits HH signalling, GLI2 is likely degraded, which leads to a reduction of BRG1 association on Mef2c site C. Although we have not observed the formation of GLI2R in our system (data not shown), it is possible that GLI2 may be processed into GLI2R (orange truncated ellipses, C) when HH signalling is blocked []. Also, GLI3R (included in the orange truncated ellipses, C) may contribute to the repression of Mef2c expression. The downstream binding of either GLI2R or GLI3R to Mef2c has yet to be assessed ( )

Possible Homo sapiens genes, matched automatically to the figure's text: GLI2, GATA4, MESP1, MEF2C, NKX2-5, TBX5, SMO, PTCH1, SUFU, GLI3, SHF
